MNXR201014: reaction in the MetaNetX namespace

Reaction: a 3'-end 2',3'-cyclophospho-uridine-RNA (MNXM1563252) + H2O (WATER) = a 3'-end 3'-phosphouridine-RNA (MNXM1563255)
Not balanced or not checked.
Compounds:
- a 3'-end 2',3'-cyclophospho-uridine-RNA (MNXM1563252; rheaG:17385)
- H2O (WATER; mnx:WATER), H2O, charge 0, SMILES [H]O[H]
- a 3'-end 3'-phosphouridine-RNA (MNXM1563255; rheaG:17391)

The same reaction in each source database:
- Rhea 67928: a 3'-end 2',3'-cyclophospho-uridine-RNA + H2O = a 3'-end 3'-phosphouridine-RNA + H(+)
